Organism: Homo sapiens
Category: Metabolite Pathway / Metabolic

Compounds and other labels in the diagram:
Amino acids; Protein

Pathway: Candida albicans Drug Metabolism (SMP0128298)